Reaction catalysed:
- gibberellin A20 + 2-oxoglutarate + O2 = gibberellin A1 + succinate + CO2
Rhea reactions: gibberellin A20 + 2-oxoglutarate + O2 = gibberellin A1 + succinate + CO2 (RHEA:10104)
Cofactors recorded on its proteins: L-ascorbate (10), Fe cation (6), Fe(2+) (4)
Pathways recorded on its proteins:
- Plant hormone biosynthesis; gibberellin biosynthesis (7)

Swiss-Prot proteins (10 in 4 organisms):
- Arabidopsis thaliana (Mouse-ear cress): GA3OX1 (Q39103), GA3OX2 (Q9ZT84), GA3OX3 (Q9SVS8), GA3OX4 (Q9C971)
- Oryza sativa subsp. japonica (Rice): GA3OX1 (Q6AT12), GA3OX2 (Q9FU53)
- Pisum sativum (Garden pea) (Lathyrus oleraceus): LE (O24648)
- Triticum aestivum (Wheat): GA3ox2-1 (Q3I411), GA3ox2-2 (Q3I410), GA3ox2-3 (Q3I409)

This is EC 1.14.11.15, gibberellin 3beta-dioxygenase.
Other names: gibberellin 3beta-hydroxylase
Class: Oxidoreductases (EC 1.-.-.-) > Acting on paired donors, with incorporation or reduction of molecular oxygen. The oxygen incorporated need not be derived from O2 (EC 1.14.-.-) > With 2-oxoglutarate as one donor, and incorporation of one atom each of oxygen into both donors (EC 1.14.11.-)
